Saccharomyces cerevisiae S288C: enzymatic reactions outside pathways, EC 5.3

Source: YeastCyc

Reactions:
- a protein with incorrect disulfide bonds => a protein with correct disulfide bonds (EC 5.3.4.1; 5.3.4.1-RXN)
   enzyme: protein disulfide isomerase, encoded by EUG1 (YDR518W), MPD2 (YOL088C), PDI1 (YCL043C)
   enzyme: disulfide isomerase, encoded by MPD1 (YOR288C)
   enzyme: EPS1, encoded by EPS1 (YIL005W)
